Organism: Cereibacter sphaeroides (strain ATCC 17023 / DSM 158 / JCM 6121 / CCUG 31486 / LMG 2827 / NBRC 12203 / NCIMB 8253 / ATH 2.4.1.) (Rhodobacter sphaeroides)

Sub-pathway: protein N(6)-(lipoyl)lysine from octanoyl-[acyl-carrier-protein]
Step 1 of 2: Octanoyltransferase, gene lipB (RHOS4_04600), UniProt Q3J5A6, EC 2.3.1.181
  octanoyl-[ACP] + L-lysyl-[protein] = N(6)-octanoyl-L-lysyl-[protein] + holo-[ACP] + H(+) [RHEA:17665]
  Location: Cytoplasm
  Function: Catalyzes the transfer of endogenously produced octanoic acid from octanoyl-acyl-carrier-protein onto the lipoyl domains of lipoate-dependent enzymes. Lipoyl-ACP can also act as a substrate although octanoyl-ACP is likely to be the physiological substrate.
  Evidence for the pathway: by sequence model
Step 2 of 2: Lipoyl synthase, gene lipA (RHOS4_13720), UniProt Q3J2P4, EC 2.8.1.8
  [[Fe-S] cluster scaffold protein carrying a second [4Fe-4S](2+) cluster] + N(6)-octanoyl-L-lysyl-[protein] + 2 oxidized [2Fe-2S]-[ferredoxin] + 2 S-adenosyl-L-methionine + 4 H(+) = [[Fe-S] cluster scaffold protein] + N(6)-[(R)-dihydrolipoyl]-L-lysyl-[protein] + 4 Fe(3+) + 2 hydrogen sulfide + 2 5'-deoxyadenosine + 2 L-methionine + 2 reduced [2Fe-2S]-[ferredoxin] [RHEA:16585]
  Cofactors: [4Fe-4S] cluster
  Location: Cytoplasm
  Evidence for the pathway: by sequence model

Pathway: protein lipoylation via endogenous pathway (protein modification) in Cereibacter sphaeroides (strain ATCC 17023 / DSM 158 / JCM 6121 / CCUG 31486 / LMG 2827 / NBRC 12203 / NCIMB 8253 / ATH 2.4.1.) (Rhodobacter sphaeroides).
